Kinetic measurements of one enzymatic reaction
Gibberella zeae: galactose oxidase (EC 1.1.3.9).
  forward direction; rate law Michaelis-Menten; pH 7, 22 °C; Km(Stachyose) 0.013 M, concentration(unknown compound) 0.015 mg/ml

Reaction: O2 + Stachyose <-> Unknown + H2O2 (SABIO-RK)